MNXR163472: reaction in the MetaNetX namespace

Reaction: (-)-8-Demethylmaritidine = (10bR,4aS)-noroxomaritidine
Not balanced or not checked.

The same reaction in each source database:
- KEGG R11759: (4aS,10bR)-Noroxomaritidine <=> (-)-8-Demethylmaritidine
